CDP-1,2-ditetradecanoylglycerol (cpd15423) in ModelSEED biochemistry

formula C40H71N3O15P2, charge -2, mass 895.0

BiGG cdpdtdecg

Formed in:
- CTP + 1,2-ditetradecanoyl-sn-glycerol 3-phosphate <=> PPi + CDP-1,2-ditetradecanoylglycerol (rxn08307, EC 2.7.7.41)
Consumed in:
- H2O + CDP-1,2-ditetradecanoylglycerol <=> CMP + H+ + 1,2-ditetradecanoyl-sn-glycerol 3-phosphate (rxn08200, EC 3.6.1.26)
- Glycerol-3-phosphate + CDP-1,2-ditetradecanoylglycerol <=> CMP + Phosphatidylglycerophosphate ditetradecanoyl (rxn09109, EC 2.7.8.5)
- L-Serine + CDP-1,2-ditetradecanoylglycerol <=> CMP + 2 H+ + phosphatidylserine ditetradecanoyl (rxn09206, EC 2.7.8.8)